Disease signaling by YOD1: potential implications for therapeutic strategies
Regulation of disease signaling by YOD1: potential implications for therapeutic strategies. Jiawei Zhao, et al. Cancer Cell Int. 2025;25(NA). PMC12188669, F6

The YOD1 protein, by virtue of its multifunctionality, regulates a variety of pathological processes, including cancer, cardiovascular diseases, inflammatory responses, and neuronal toxicity, via its interactions with multiple signaling pathways

Candidate Homo sapiens genes, from OCR of the figure and alias matching: TUG1, NLRP3, CTNNB1, YOD1, CDK1, TRIM33, ITCH
